Target: MVB12B
Organism: Homo sapiens
Identifier: Q9H7P6
Protein name: Multivesicular body subunit 12B

Regulation collected from pathway and interaction resources:
- AR (Androgen receptor) regulates transcription of MVB12B [HTRIdb; PMID 20610535]
- FOXP3 (Forkhead box protein P3) regulates transcription of MVB12B [HTRIdb; PMID 20554955]
- Binding partners, no direction known: PDCD6IP [KEGG, Wang]

Intercellular roles and location: intracellular